Relations of Homo sapiens PXMP2 in Comparative Toxicogenomics Database, through Pathway Commons
Gene-to-gene relations here were derived automatically, often by joining two papers through a shared chemical. They need not mean that one gene acts on the other.

PXMP2 has its expression controlled by PPARA [PMID 19710929].
PXMP2 has its state changed by AQP7 [PMID 11972053, 32406909]; AQP9 [PMID 11972053, 19341753, 32406909]; AS3MT [PMID 28537708, 32406909]; CTSL [PMID 23968587, 32406909]; GSTO1 [PMID 16930657, 32406909]; PNP [PMID 12928150, 19248796, 32406909]; SLCO1B1 [PMID 16479312, 32406909].
PXMP2 is affected by Arsenic Trioxide [PMID 20458559]; BKM120 [PMID 36139627]; acrylamide [PMID 32763439]; aflatoxin B1 [PMID 19770486, 20106945, 22100608, 27153756, 32234424]; all-trans-retinoic acid [PMID 33167477]; arsenite(3-) [PMID 32406909]; benzo[a]pyrene [PMID 26238291, 32234424]; bisphenol A [PMID 25181051, 30903817]; cisplatin [PMID 27594783]; cobalt dichloride [PMID 19320972]; copper(II) sulfate [PMID 19549813]; cyclosporin A [PMID 20106945, 23830897, 25562108]; disodium selenite [PMID 18175754]; hydrogen peroxide [PMID 20044591]; isotretinoin [PMID 20436886]; methylmercury chloride [PMID 28001369]; nickel atom [PMID 24768652, 25583101]; ozone [PMID 23033980, 35430440]; paracetamol [PMID 29067470]; perfluorononanoic acid [PMID 32588087]; pirinixic acid [PMID 19710929]; sodium arsenite [PMID 34032870]; sotorasib [PMID 36139627]; temozolomide [PMID 31758290]; tert-butyl hydroperoxide [PMID 15336504].
PXMP2 is affected by trametinib [PMID 36139627]; urethane [PMID 28818685].
PXMP2 is in a complex with G3BP1.